# SLC18A3+CHAT
Organism: Homo sapiens

Receptors in cell-cell communication lists:
CHRM1 (Muscarinic acetylcholine receptor M1): listed by CellChatDB v2; Ach signalling; non-protein signaling; PMID 33674322, 25176177
CHRM2 (Muscarinic acetylcholine receptor M2): listed by CellChatDB v2; Ach signalling; non-protein signaling; PMID 33674322, 25176177
CHRM3 (Muscarinic acetylcholine receptor M3): listed by CellChatDB v2; Ach signalling; non-protein signaling; PMID 33674322, 25176177
CHRM4 (Muscarinic acetylcholine receptor M4): listed by CellChatDB v2; Ach signalling; non-protein signaling; PMID 33674322, 25176177
CHRM5 (Muscarinic acetylcholine receptor M5): listed by CellChatDB v2; Ach signalling; non-protein signaling; PMID 33674322, 25176177
CHRNA1+CHRNB1+CHRND+CHRNE: listed by CellChatDB v2; Ach signalling; non-protein signaling; PMID 33674322
CHRNA1+CHRNB1+CHRND+CHRNG: listed by CellChatDB v2; Ach signalling; non-protein signaling; PMID 33674322
CHRNA3+CHRNB4: listed by CellChatDB v2; Ach signalling; non-protein signaling; PMID 33674322
CHRNA4+CHRNB2: listed by CellChatDB v2; Ach signalling; non-protein signaling; PMID 33674322
CHRNA7 (Neuronal acetylcholine receptor subunit alpha-7): listed by CellChatDB v2; Ach signalling; non-protein signaling; PMID 33674322